Organism: Homo sapiens
Category: Drug Action

Compounds and other labels in the diagram
Brinzolamide

Pathway: Brinzolamide Drug Metabolism Action Pathway (PW145281)